# aquaglyceroporin
KEGG ortholog K28614
Symbol: aqpS
